Reaction: 3 Oxododecanoyl acyl carrier protein (MNXM1091922) + Acyl carrier Protein (MNXM1092519) + CO2 (MNXM13) = Decanoyl acyl carrier protein (MNXM1092835) + Malonyl acyl carrier protein (MNXM1093341)
Not balanced or not checked.
Compounds:
- 3 Oxododecanoyl acyl carrier protein (MNXM1091922; biggM:3oxddacp)
- Acyl carrier Protein (MNXM1092519; biggM:acp)
- CO2 (MNXM13; chebi:16526), CO2, charge 0, SMILES O=C=O
- Decanoyl acyl carrier protein (MNXM1092835; biggM:decacp)
- Malonyl acyl carrier protein (MNXM1093341; biggM:malacp)

The same reaction in each source database:
- BiGG: CO2 CO2 + 3 Oxododecanoyl acyl carrier protein + Acyl carrier Protein = H+ + Decanoyl acyl carrier protein + Malonyl acyl carrier protein

Names: Decanoyl acyl carrier proteinmalonyl acyl carrier protein C acyltransferase

Source identifiers: BiGG MCMAT5
MetaNetX MNXR159565
